MNXR199693: reaction in the MetaNetX namespace

Reaction: a [protein] C-terminal L-alaninyl-L-cysteine + O2 = a [protein] C-terminal L-alaninyl-(2S)-2-amino-2-sulfanylacetate + formate
Not balanced or not checked.
Compounds:
- a [protein] C-terminal L-alaninyl-L-cysteine (MNXM1562735; metacycM:C-terminal-L-Ala-L-Cys), C6H10N2O3S*, charge -1, SMILES [*]N[C@@H](C)C(=O)N[C@@H](CS)C(=O)[O-]
- O2 (MNXM735438; chebi:15379), O2, charge 0, SMILES O=O
- a [protein] C-terminal L-alaninyl-(2S)-2-amino-2-sulfanylacetate (MNXM1563069; metacycM:Protein-Ala-2N-2S-Acetate), C5H8N2O3S*, charge -1, SMILES [*]N[C@@H](C)C(=O)N[C@@H](S)C(=O)[O-]
- formate (MNXM39; chebi:15740), CHO2, charge -1, SMILES [H]C(=O)[O-]

The same reaction in each source database:
- MetaCyc RXN-22983: a [protein] C-terminal L-alaninyl-L-cysteine + dioxygen => a [protein] C-terminal L-alaninyl-(2S)-2-amino-2-sulfanylacetate + formate + H+
